Causal activity model. Organism: Mus musculus.

1. activity of Nppc [PMID 30586761]
   part of: blood vessel remodeling [PMID 30586761]
2. activity of Nppc [PMID 30586761]
   part of: angiogenesis [PMID 30586761]
3. activity of Nppc [PMID 30586761]
   part of: response to ischemia [PMID 30586761]
4. activity of Npr3 [PMID 30586761]
   part of: response to ischemia [PMID 30586761]
5. activity of Npr3 [PMID 30586761]
   part of: blood vessel remodeling [PMID 30586761]
6. activity of Npr3 [PMID 30586761]
   part of: angiogenesis [PMID 30586761]
Other statements:
- Nppc
- angiogenesis
- blood vessel remodeling
- molecular_function
- response to ischemia

Gene products: Nppc, Npr3

Model: Nppc mouse PMID:30586761